Category: Paired box
Organism: Homo sapiens
Source: Lambert2018, binding domain

Members (4):
PAX1, PAX5, PAX8, PAX9